negr1 (ZFIN:ZDB-GENE-040822-27)
GO-CAM causal activity model. Organism: Danio rerio.

Annotated activities:
- negr1 has identical protein binding [direct assay: PMID 18296487]
- negr1 has protein binding [physical interaction: PMID 18296487]